Spliceosome pathway (hsa/dre03040) as enriched in module ME01 (Bonferroni correction < .05)
The power and limitations of gene expression pathway analyses toward predicting population response to environmental stressors. Brenna C.M. Stanford, et al. Evol Appl. 2020 Jul;13(6):1166-1182. PMC7359838, F1

The spliceosome pathway (hsa/dre03040) as enriched in module ME01 (Bonferroni correction < .05). Freshwater and marine stickleback exhibited similar expression differences between 7°C and 22°C. Shown is freshwater stickleback log2 differential expression where green indicates an up‐regulation at 7°C, blue indicates a down‐regulation at 7°C, cream indicates no change in expression between 7°C and 22°C and white means that no information for that gene was present

Text mining of the figure suggests these Homo sapiens genes: SNU13, PUF60, SNRNP27, CHERP, SLU7, ISY1, RBM22, MAGOH, AQR
Text mining of the figure suggests these Mus musculus genes: us, ag, Snu13, Puf60, Snrnp27, Cherp, Slu7, Isy1, Rbm22, Prp2, Magoh, Aqr
